MNXR120171: reaction in the MetaNetX namespace

Reaction: S-adenosyl-L-homocysteine + H(+) + dehydrogriseofulvin = S-adenosyl-L-methionine + desmethyl-dehydrogriseofulvin
Mass and charge balanced.
EC numbers: 2.1.1

The same reaction in each source database:
- MetaCyc RXN-16538: S-adenosyl-L-methionine + desmethyl-dehydro-griseofulvin => dehydrogriseofulvin + S-adenosyl-L-homocysteine + H+
- Rhea 73939: desmethyl-dehydrogriseofulvin + S-adenosyl-L-methionine = dehydrogriseofulvin + S-adenosyl-L-homocysteine + H(+)
- ModelSEED rxn40938: S-Adenosyl-L-methionine + desmethyl-dehydro-griseofulvin = S-Adenosyl-homocysteine + H+ + Dehydrogriseofulvin
